Role of Rap1 in EC barrier restoration after thrombin
Rap-afadin axis in control of Rho signaling and endothelial barrier recovery. Anna A. Birukova, et al. Mol Biol Cell. 2013 Sep 1;24(17):2678-2688. PMC3756920, F10

Role of Rap1 in EC barrier restoration after thrombin. In parallel with rapid activation of the Rho pathway leading to increased EC permeability, thrombin causes activation of Src kinase, which stimulates the Rap1-specific GEF C3G and, via Rap1-Tiam1, turns on the Rac1 signaling. Activation of Rap1-Rac1 signaling axis down-regulates the Rho pathway of barrier disruption and promotes reassembly of AJ complexes and endothelial monolayer barrier restoration.
